tRNA-queuosine beta-galactosyltransferase
KEGG ortholog K28821
Symbol: QTGAL, B3GNTL
EC: 2.4.1.-

Genes in model organisms
- Homo sapiens (human): QTGAL
